Reaction: H2O + Phe-Gly-Gly <-> Phenylalanine + Gly-Gly (SABIO-RK)

Lactococcus lactis subsp. lactis bv. Diacetylactis: Aminopeptidases (EC 3.4.11), pepT (Q76HM5). Source: Characterization and kinetic analysis of enzyme-substrate recognition by three recombinant lactococcal tripeptidases (PMID 15752689).
  - Phe-Gly-Gly + H2O => Phenylalanine + Gly-Gly; rate law Michaelis-Menten; recombinant; pH 7.5, 37 °C; Km(Phe-Gly-Gly) 0.00354 ± 0.00082 M, kcat 262 ± 33 s^-1, kcat/Km(Phe-Gly-Gly) 7.42e+04 M^-1 s^-1